GMP biosynthesis in Wolbachia sp. subsp. Brugia malayi (strain TRS)

Class: Purine metabolism

Sub-pathway: GMP from XMP (L-Gln route)
Step 1 of 1: GMP synthase [glutamine-hydrolyzing], gene guaA (Wbm0443), UniProt Q5GSJ3, EC 6.3.5.2
  XMP + L-glutamine + ATP + H2O = GMP + L-glutamate + AMP + diphosphate + 2 H(+) [RHEA:11680]
  Function: Catalyzes the synthesis of GMP from XMP.
  Evidence for the pathway: by sequence model
